pafah1b2, platelet-activating factor acetylhydrolase 1b, catalytic subunit 2 (Danio rerio)
============================================================

Lipid-related gene in the LIPID MAPS Proteome Database (LMP012127). Gene ID 567170. UniProt A2BGB4.

Synonyms: si:ch211-139a5.3
KEGG pathways: Ether lipid metabolism; Metabolic pathways
GO function: hydrolase activity (IEA)
Domains: SGNH_hydro-type_esterase_dom